# Shock, Hemorrhagic
Organism: Homo sapiens
Source: DisGeNet, disease

Members (7):
CXCL1, CXCL2, ICAM1, IL6, MPO, SLC9A1, TNF